Candidate Homo sapiens genes, from OCR of the figure and alias matching: EGFR, MDM2, MTOR

Caption: Several approaches can be employed when combining pathway inhibitors with other targeted therapies. Inhibition of proximal pathway components, such as receptor tyrosine kinases (RTKs) and oncogenes, combined with distal inhibition of Akt or mTOR may be an effective approach to circumvent feedback activation that could occur with distal inhibition alone (left panel). Alternatively, dual inhibition of parallel signaling pathways prevents compensatory activation of redundant pro-survival pathways (middle panel). Finally, pathway inhibition can be combined with several other types of targeted therapies, including inhibition of histone deacetylase complexes (HDAC), the proteasome and cyclooxygenase-2 (COX-2) (right panel).
Paper: Targeting the PI3K/Akt/mTOR pathway: effective combinations and clinical considerations. Jaclyn LoPiccolo, et al. Drug Resist Updat. ;11(1-2):32-50. PMC2442829, Figure 2
Pathway figure: Targeting the PI3K/Akt/mTOR pathway: effective combinations and clinical considerations
